a D-valyl-[valyl-carrier protein] (cpd48713) in ModelSEED biochemistry

formula C19H36N4O9PR2S, charge 1; SMILES *[NH2+][C@@H](COP(=O)([O-])OCC(C)(C)[C@@H](O)C(=O)NCCC(=O)NCCSC(=O)[C@H]([NH3+])C(C)C)C(*)=O

MetaCyc D-Val-Valyl-Carrier-Proteins

Formed in:
- ATP + L-Valine + a holo-[valyl-carrier protein] <=> PPi + AMP + a D-valyl-[valyl-carrier protein] (rxn58291)
Consumed in:
- a D-valyl-[valyl-carrier protein] + an L-valyl-[valyl-carrier protein] + a (2R)-2-hydroxy-3-methylbutanoyl-[3-methyl-2-oxobutanoyl-carrier protein] + an S-lactoyl-[pyruvoyl-carrier protein] <=> 2 H+ + a holo-[3-methyl-2-oxobutanoyl-carrier protein] + a holo-[pyruvoyl-carrier protein] + a holo-[valyl-carrier protein] + D-Hiv-D-Val-L-Lac-L-Val-[valyl-carrier protein] (rxn58841)